Arg/N-end rule pathway (eukaryotic)

14 reactions in ModelSEED biochemistry, ordered through shared intermediates.

1. unnamed reaction (rxn40712): Acetyl-CoA + L-methionyl-L-asparaginyl-Protein <=> CoA + H+. EC 2.3.1.254
2. unnamed reaction (rxn44930): H2O + N-Ac-L-methionyl-L-asparaginyl-Protein <=> N-Acetylmethionine + N-terminal-asparagine
3. unnamed reaction (rxn47146): H2O + N-terminal-asparagine <=> NH3 + Proteins-With-N-Terminal-Asp. EC 3.5.1.121
4. unnamed reaction (rxn46797): Charged-ARG-tRNAs + Proteins-With-N-Terminal-Asp <=> ARG-tRNAs + L-arginyl-L-aspartyl-Peptides
5. unnamed reaction (rxn45905): H2O + L-methionyl-L-cysteinyl-Protein <=> L-Methionine + N-terminal-L-cysteine
6. unnamed reaction (rxn45099): H2O2 + N-terminal-L-cysteine <=> H2O + N-terminal-L-alanine-sulfenate
7. unnamed reaction (rxn46687): H2O2 + N-terminal-L-alanine-sulfenate <=> H2O + H+ + N-terminal-L-cysteine-sulfinate
8. unnamed reaction (rxn42397): H2O2 + N-terminal-L-cysteine-sulfinate <=> H2O + N-terminal-L-cysteine-sulfonate
9. unnamed reaction (rxn44922): Charged-ARG-tRNAs + N-terminal-L-cysteine-sulfonate <=> ARG-tRNAs + L-arginyl-3-sulfo-L-alaninyl-Peptides
10. unnamed reaction (rxn46693): H2O + N-Ac-L-methionyl-L-glutaminyl-Protein <=> N-Acetylmethionine + L-Glutaminyl-Peptides
11. unnamed reaction (rxn42650): H2O + L-Glutaminyl-Peptides <=> NH3 + L-Glutamyl-Peptides. EC 3.5.1.122
12. unnamed reaction (rxn45105): Charged-ARG-tRNAs + L-Glutamyl-Peptides <=> H+ + ARG-tRNAs
13. unnamed reaction (rxn46988): Acetyl-CoA + L-methionyl-L-glutaminyl-Protein <=> CoA + H+
14. unnamed reaction (rxn43081): Charged-ARG-tRNAs + N-terminal-L-cysteine-sulfinate <=> ARG-tRNAs + L-arginyl-3-sulfino-L-alaninyl-Peptides

Classes: Protein Modification; Macromolecule Modification; Metabolic Clusters